Reaction: NAD+ + (5Z)-(15S)-11alpha-Hydroxy-9,15-dioxoprostanoate <-> NADH + H+ + (5Z,13E)-11alpha-Hydroxy-9,15-dioxoprost-13-enoate (SABIO-RK)
KEGG Reaction: R04556